# wwp1

Organism: Caenorhabditis elegans
Source: UbiBrowser, known E3 ligase substrates

E3 family: HECT

Substrates (1):
- pqe1: PMID 30194090
